Reaction: ATP + Erythritol <-> ADP + D-Erythritol 1-phosphate (SABIO-RK)

Brucella abortus: erythritol kinase (D-erythritol 1-phosphate-forming) (EC 2.7.1.215), eryA (Q2YIQ1). Source: Functional expression and characterization of EryA, the erythritol kinase of Brucella abortus, and enzymatic synthesis of L-erythritol-4-phosphate (PMID 12639570).
  - Erythritol + ATP => D-Erythritol 1-phosphate + ADP; rate law Michaelis-Menten; recombinant; 22 °C; concentration(Erythritol) 0.0001 to 0.025 M, concentration(ATP) 0.01 M, kcat 230 ± 70 s^-1, Km(Erythritol) 0.00026 ± 4e-05 M
  - ATP + Erythritol => D-Erythritol 1-phosphate + ADP; rate law Michaelis-Menten; recombinant; 22 °C; concentration(ATP) 0.0002 to 0.05 M, concentration(Erythritol) 0.01 M, kcat 230 ± 70 s^-1, Km(ATP) 0.0098 ± 0.0028 M